MNXR145484: lysine--tRNA ligase

Reaction: diphosphate (MNXM11) + AMP (MNXM728294) + L-Lysyl-tRNA(Lys) (MNXM741242) = L-lysine (MNXM1364268) + ATP (MNXM3) + a tRNALys (MNXM90881)
Not balanced or not checked.
Compounds:
- diphosphate (MNXM11; chebi:33019), HO7P2, charge -3, SMILES [H]OP(=O)([O-])OP(=O)([O-])[O-]
- AMP (MNXM728294; chebi:456215), C10H12N5O7P, charge -2, SMILES NC1=NC=NC2=C1N=CN2[C@@H]1O[C@H](COP(=O)([O-])[O-])[C@@H](O)[C@H]1O
- L-Lysyl-tRNA(Lys) (MNXM741242; sabiorkM:3865), C6H13N2O2*, charge 0, SMILES [*]OC(=O)C(N)CCCCN
- L-lysine (MNXM1364268; chebi:32551), C6H15N2O2, charge 1, SMILES [NH3+]CCCC[C@H]([NH3+])C(=O)[O-]
- ATP (MNXM3; chebi:30616), C10H12N5O13P3, charge -4, SMILES NC1=NC=NC2=C1N=CN2[C@@H]1O[C@H](COP(=O)([O-])OP(=O)([O-])OP(=O)([O-])[O-])[C@@H](O)[C@H]1O
- a tRNALys (MNXM90881; metacycM:LYS-tRNAs), C28H34N11O21P3*, charge -3, SMILES [*]OP(=O)([O-])OC[C@H]1O[C@@H](N2C=CC(N)=NC2=O)[C@H](O)[C@@H]1OP(=O)([O-])OC[C@H]1O[C@@H](N2C=CC(N)=NC2=O)[C@H](O)[C@@H]1OP(=O)([O-])OC[C@H]1O[C@@H](N2C=NC3=C(N)N=CN=C32)[C@H](O)[C@@H]1O
EC numbers: 6.1.1.6 (lysine--tRNA ligase)

The same reaction in each source database:
- SABIO-RK 414: ATP + L-Lysine + tRNA(Lys) = Diphosphate + AMP + L-Lysyl-tRNA(Lys)
